# 11alpha-Hydroxyprogesterone
KEGG compound C03747
Also called: 11alpha-Hydroxypregn-4-ene-3,20-dione

## Properties
Formula: C21H30O3
Exact mass: 330.2195
Mol weight: 330.46

## Reactions
Progesterone + [Reduced NADPH---hemoprotein reductase] + Oxygen <=> 11alpha-Hydroxyprogesterone + [Oxidized NADPH---hemoprotein reductase] + H2O (R02214, EC 1.14.14.197)

## Pathways
Steroid hormone biosynthesis (map00140)

## Classification
Lipids > ST  Sterol lipids > ST02 Steroids > ST0203 C21 steroids (gluco/mineralocorticoids, progestogins) and derivatives

## Cross-references
CAS: 80-75-1
PubChem: 6508
LIPIDMAPS: LMST02030184
NIKKAJI: J121.148J
